TBK1 (TANK binding kinase 1)
Homo sapiens, iPTMnet

Substrates (phosphorylation sites) (24):
- AKT1 (AKT serine/threonine kinase 1): S473 (neXtProt); S473 (SIGNOR); S473 (UniProt); T308 (UniProt); PMID 21106850, 21464307, 21329883, 14761976, 15718470
- DDX3X (DEAD-box helicase 3 X-linked): S181 (UniProt); S183 (UniProt); S240 (UniProt); S269 (UniProt); S429 (UniProt); S442 (UniProt); S456 (UniProt); S520 (UniProt); S543 (UniProt); T438 (UniProt); T542 (UniProt); PMID 18583960
- GABARAPL2 (GABA type A receptor associated protein like 2): S87 (UniProt); S88 (UniProt); PMID 31709703
- HTT (huntingtin): S13 (SIGNOR); PMID 32757223
- IKBKB (inhibitor of nuclear factor kappa B kinase subunit beta): S177 (neXtProt); S181 (neXtProt); S177 (UniProt); S181 (UniProt); PMID 10783893, 10022904
- INSR (insulin receptor): S1033 (neXtProt); PMID 19251743
- IRF3 (interferon regulatory factor 3): S173 (neXtProt); S175 (neXtProt); S385 (neXtProt); S386 (neXtProt); S396 (neXtProt); S398 (neXtProt); S402 (neXtProt); S405 (neXtProt); T404 (neXtProt); S386 (UniProt); S396 (UniProt); PMID 20511230, 17526488, 22394562
- IRF5 (interferon regulatory factor 5): S158 (SIGNOR); S293 (SIGNOR); S158 (UniProt); S293 (UniProt); PMID 22412986
- IRF7 (interferon regulatory factor 7): S477 (neXtProt); S479 (neXtProt); S477 (RLIMS-P); S479 (RLIMS-P); S477 (UniProt); S479 (UniProt); PMID 16914100, 22787218, 15367631
- LRRK2 (leucine rich repeat kinase 2): S910 (neXtProt); S935 (neXtProt); PMID 22723946
- MAP1LC3C (microtubule associated protein 1 light chain 3 gamma): S93 (UniProt); S96 (UniProt); PMID 31709703
- MAVS (mitochondrial antiviral signaling protein): S442 (UniProt); PMID 25636800
- MTOR (mechanistic target of rapamycin kinase): S2159 (UniProt); PMID 21576368
- NFKBIA (NFKB inhibitor alpha): S36 (HPRD); S36 (SIGNOR); S36 (UniProt); PMID 10783893, 8601309, 9721103, 11815618, 10329681
- OPTN (optineurin): S177 (neXtProt); S473 (RLIMS-P); S177 (UniProt); PMID 18307994, 21617041, 21862579, 27035970
- PELI1 (pellino E3 ubiquitin protein ligase 1): S293 (neXtProt); S76 (neXtProt); T288 (neXtProt); T80 (neXtProt); PMID 21204785
- RELA (RELA proto-oncogene, NF-kB subunit): S536 (neXtProt); S536 (SIGNOR); PMID 15489227
- RPTOR (regulatory associated protein of MTOR complex 1): S877 (UniProt); PMID 18669648
- SMCR8 (SMCR8-C9orf72 complex subunit): S402 (UniProt); T796 (UniProt); PMID 27103069
- SQSTM1 (sequestosome 1): S403 (RLIMS-P); S403 (SIGNOR); S403 (UniProt); PMID 25972374, 22921120, 25040165
- STAT6 (signal transducer and activator of transcription 6): S407 (SIGNOR); Y641 (SIGNOR); PMID 22000020
- STING1 (stimulator of interferon response cGAMP interactor 1): S358 (neXtProt); S358 (SIGNOR); S358 (UniProt); S366 (UniProt); PMID 18818105, 22394562, 25636800
- TBK1 (TANK binding kinase 1): S172 (neXtProt); S172 (UniProt); PMID 21145761, 22619329, 11839743
- TICAM1 (TIR domain containing adaptor molecule 1): S210 (UniProt); PMID 25636800
